SDE2: pathway-derived functional interactions
Reactome functional interaction network. Organism: Homo sapiens.

SDE2 acts on [catalysis, same complex, shared input] C9ORF78, LENG1, NKAP.
SDE2 acts on [catalysis, shared input] CWF19L2, GCFC2, TFIP11.
SDE2 acts on and is acted on by [catalysis, same complex, shared input] DHX15.
SDE2 is acted on by [catalysis, same complex, shared input] ACIN1, ALYREF, AQR, BCAS2, BUD31, CASC3, CCDC12, CDC40, CDC5L, CHERP, CRNKL1, CTNNBL1, CWC15, CWC22, DDX39B, DDX46, DDX5, EFTUD2, EIF4A3, FUS, GTF2F1, GTF2F2, HNRNPA1, HNRNPA2B1, HNRNPA3, HNRNPC, HNRNPD, HNRNPF, HNRNPH1, HNRNPH2, HNRNPK, HNRNPL, HNRNPM, HNRNPR, HNRNPU, HSPA8, ISY1, MAGOH, MAGOHB, MTREX, NCBP1, NCBP2, PCBP1, PCBP2, PHF5A, PLRG1, PNN, POLR2A, POLR2B, POLR2C, POLR2D, POLR2E, POLR2F, POLR2G, POLR2H, POLR2I, POLR2J, POLR2K, POLR2L, PPIE, PPIG, PPIL1, PPIL2, PPIL3, PPIL4, PPWD1, PQBP1, PRCC, PRPF19, PRPF8, PTBP1, PUF60, RBM10, RBM17, RBM22, RBM8A, RBMX, RNPS1, SAP18, SMNDC1, SNRNP200, SNRNP40, SNRPA1, SNRPB, SNRPB2, SNRPD1, SNRPD2, SNRPD3, SNRPE, SNRPF, SNRPG, SNRPN, SNW1, SRRM1, SRRM2, SRRT, SRSF1, SRSF10, SRSF11, SRSF12, SRSF2, SRSF3, SRSF4, SRSF5, SRSF6, SRSF7, SRSF8, SRSF9, SYF2, TRA2B, U2SURP, UPF3B, WBP11, XAB2, YBX1, ZNF830.
SDE2 is acted on by [catalysis, shared input] CWC25, DHX35, DHX38, GPATCH1, NSRP1, WDR70, YJU2.
SDE2 is acted on by [expression control] CCNT2, EP300, RAD21, SMC3.
SDE2 is functionally linked, without direction, to [same complex, shared input] CACTIN, DDX41, DHX8, FAM32A, FAM50A, PRKRIP1, PRPF18, SLU7, STEEP1.